Reconstruction of the phenylpropanoid-flavonoid-anthocyanin-flavonoid and flavonol biosynthesis pathway in Misty blueberry
Integrative metabolomic and transcriptomic profiling deciphers flavonoid biosynthesis of bulbs in Lilium brownii var. Viridulum. Pu-Tao Wang, et al. Sci Rep. 2026;16(NA). PMC13128856, F4

Reconstruction of the phenylpropanoid-flavonoid-anthocyanin-flavonoid and flavonol biosynthesis pathway in Misty blueberry. The heatmap in the above pathway represents the expression level of differentially expressed genes (DEGs). In the above heatmap, the darker color indicates a higher level of gene expression. The boxes represent metabolites and the red boxes indicate significantly accumulated flavonoids in L. brownii var. viridulum. FLS, flavonol synthase; F3H, naringenin 3-dioxygenase; CHS, chalcone synthase; PAL, phenylalanine ammonia-lyase; 4CL, 4-coumarate–CoA ligase; C3′H, 5-O-(4-coumaroyl)-D-quinate 3′-monooxygenase; FLS, flavonol synthase; ANS, anthocyanidin synthase; HCT, shikimate O-hydroxycinnamoyltransferase; CYP73A, trans-cinnamate 4-monooxygenase; CYP75B1, flavonoid 3′-monooxygenase; EC:5.5.1.6, chalcone isomerase (CHI); E2.1.1.104, caffeoyl-CoA O-methyltransferase (CCoAOMT); ANR, anthocyanidin reductase; UGT73C6, flavonol-3-O-L-rhamnoside-7-O-glucosyltransferase; IF7MAT, isoflavone 7-O-glucoside-6″-O-malonyltransferase

Candidate Homo sapiens genes, from OCR of the figure and alias matching: TCP11
